FadP regulon
Leptothrix cholodnii SP-6, RegPrecise 3

Biological process: Fatty acid degradation
Regulator family: TetR
Regulator locus tag: Lcho_4033
Regulog: FadP - Comamonadaceae
Regulator type: Transcription factor
Size: 10 genes in 3 operons
Method: comparative genomics reconstruction; positions are relative to the first gene's start codon

Regulated operons:
Operon etfB-etfA-acdH2-Lcho_2537
  Site: TAGTACGATCGTGCTT at -99 (score 5.3)
  etfB (Lcho_2540): Electron transfer flavoprotein, beta subunit
  etfA (Lcho_2539): Electron transfer flavoprotein, alpha subunit
  acdH2 (Lcho_2538): Acyl-CoA dehydrogenase (EC 1.3.99.3)
  Lcho_2537: Dioxygenases related to 2-nitropropane dioxygenase
Operon etfD
  Site: AAGCACGGTCGTGCTA at -108 (score 5.1)
  etfD (Lcho_2069): Electron transfer flavoprotein-ubiquinone oxidoreductase (EC 1.5.5.1)
Operon fadP-acdH-acdB-acdA-echH
  Site: TAGCACGATCGTTCGA at -30 (score 5.7)
  fadP (Lcho_4033): Predicted transcriptional regulator for fatty acid degradation FadP, TetR family
  acdH (Lcho_4032): Acyl-CoA dehydrogenase (EC 1.3.99.3)
  acdB (Lcho_4031): Enoyl-CoA hydratase (EC 4.2.1.17) / 3,2-trans-enoyl-CoA isomerase (EC 5.3.3.8) / 3-hydroxyacyl-CoA dehydrogenase (EC 1.1.1.35)
  acdA (Lcho_4030): 3-ketoacyl-CoA thiolase (EC 2.3.1.16) @ Acetyl-CoA acetyltransferase (EC 2.3.1.9)
  echH (Lcho_4029): Enoyl-CoA hydratase (EC 4.2.1.17)
